MAD2L1BP (Homo sapiens): relations recorded in PhosphoSitePlus

MAD2L1BP has its phosphorylation controlled by PLK1 [PMID 21712546, 21857030, 21983960, 22067460, 22424773, 23186163 and 8 more].
MAD2L1BP has its state changed by PLK1 [PMID 15964272, 17081991, 21712546, 21857030, 21983960, 22067460 and 10 more].